GUCY1B3: innate immunity interactions
Curated in InnateDB. Organism: Homo sapiens.

- GUCY1B3 interacts with GFI1 (physical association; GUCY1B3 dna). unspecified method, PMID 14504408; affinity chromatography technology, neuroblastoma cell line, PMID 14504408
- GUCY1B3 interacts with NFYB (physical association; GUCY1B3 dna). affinity chromatography technology, neuroblastoma cell line, PMID 14504408
- NFIX interacts with GUCY1B3 (physical association; GUCY1B3 dna). affinity chromatography technology, neuroblastoma cell line, PMID 14504408